YAP/TAZ mechanisms in solid tumors, particularly HCCs, in hypoxic environments
Regulation of Tumor Microenvironment through YAP/TAZ under Tumor Hypoxia. Sung Hoon Choi, et al. Cancers (Basel). 2024 Sep;16(17). PMC11394240, F1

YAP/TAZ mechanisms in solid tumors, particularly HCCs, in hypoxic environments. In early tumor development, YAP/TAZ act as important cell signals, not only for tumor apoptosis, but also for tumor proliferation. However, when tumor growth develops excessively and a hypoxic environment is created, YAP separates from TAZ and enters blood vessels through HIF1a. By generating and activating EMT, it maintains the microenvironment around the tumor so that the tumor can develop better, and it also develops an environment for the tumor to metastasize to other organs or tissues. In early-stage tumors, YAP/TAZ bind to TEAD and act as a transcriptional activator through the Hippo off signaling pathway, following the G protein-coupled receptor (GPCR) or glucagon receptor (Gcgr) signaling system to induce the development of early-stage tumors. When a tumor grows beyond a certain size and is unable to obtain the oxygen and nutrients it needs to proliferate, the angiogenic switch is triggered and through the hypoxia signaling system, overexpressed HIF and YAP/TAZ combine with TEAD to activate the expression of various genes to overcome hypoxia. Specifically, when localized to the nucleus, YAP is recruited together with hypoxia-inducible factor 1α (HIF-1α) for PKM2 transcription at the pyruvate kinase M2 (PKM2) gene promoter, contributing to tumor formation and metastasis

Possible Homo sapiens genes, matched automatically to the figure's text: NDUFA13, MST1, SAV1, LPA, RHO, LATS2, LATS1
